Organism: Arabidopsis thaliana
Source: PlantGSEA

Genes (21):
ARFA1D, AT1G18830, AT1G42480, AT1G52590, AT1G52600, AT1G77280, AT2G29260, AT3G12840, AT3G15980, AT3G16990, AT3G50860, AT3G51000, NAC089, NAC103, PMM, POD1, PRIN2, ROC7, SEC22, STY17, SVB

Up-regulated by tunicamycin (Dataset1 PubmedID:19244141)

Gene set: SUGIO_TUNICAMYCIN_UP
In common with a range of environmental and biological stresses, heat shock results in the accumulation of misfolded proteins and a collection of downstream consequences for cellular homeostasis and growth. Within this complex array of responses, the sensing of and responses to misfolded proteins in specific subcellular compartments involves specific chaperones, transcriptional regulators, and expression profiles. Using biological (ectopic protein expression and virus infection) and chemical triggers for misfolded protein accumulation, we have profiled the transcriptional features of the response to misfolded protein accumulation in the cytosol (i.e., the cytoplasmic protein response [CPR]) and identified the effects as a subcomponent of the wider effects induced by heat shock. The CPR in Arabidopsis thaliana is associated with the heat shock promoter element and the involvement of specific heat shock factors (HSFs), notably HSFA2, which appears to be regulated by alternative splicing and non-sense-mediated decay. Characterization of Arabidopsis HSFA2 knockout and overexpression lines showed that HSFA2 is one of the regulatory components of the CPR.
Authors: Liming Lai and Xijin Ge
Collection: Literature
